MNXR132963: medium-chain acyl-CoA dehydrogenase

Reaction: Reduced acceptor + trans,cis-2,5-Decadienoyl-CoA = cis-Dec-5-enoyl-CoA + Acceptor
Not balanced or not checked.
EC numbers: 1.3.8.7 (medium-chain acyl-CoA dehydrogenase); 1.3.8.8 (long-chain-acyl-CoA dehydrogenase)

The same reaction in each source database:
- SABIO-RK 6810: Acceptor + cis-Dec-5-enoyl-CoA = Reduced acceptor + trans,cis-2,5-Decadienoyl-CoA
